Organism: Aspergillus niger (strain ATCC 1015 / CBS 113.46 / FGSC A1144 / LSHB Ac4 / NCTC 3858a / NRRL 328 / USDA 3528.7)

Sub-pathway: D-xylulose 5-phosphate from L-arabinose (fungal route)
Step 3 of 5: L-xylulose reductase, gene lxrA, UniProt G3YG17, EC 1.1.1.10
  xylitol + NADP(+) = L-xylulose + NADPH + H(+) [RHEA:17025] PMID:20654618
  Function: L-xylulose reductase involved in the catabolism of L-arabinose through an oxidoreductive pathway. Catalyzes the NADPH-dependent reduction of L-xylulose.
  Evidence for the pathway: curator inference

Pathway: L-arabinose degradation via L-arabinitol (carbohydrate degradation) in Aspergillus niger (strain ATCC 1015 / CBS 113.46 / FGSC A1144 / LSHB Ac4 / NCTC 3858a / NRRL 328 / USDA 3528.7).
